MNXR130856: trypsin

Reaction: coumarin 120 (MNXM16857) + p-Toluenesulfonyl-Gly-Pro-Lys (MNXM168817) = p-Toluenesulfonyl-Gly-Pro-Lys-7-amino-4-methylcoumarin (MNXM168818) + H2O (WATER)
Not balanced or not checked.
EC numbers: 3.4.21.4 (trypsin)

The same reaction in each source database:
- SABIO-RK 11855: H2O + p-Toluenesulfonyl-Gly-Pro-Lys-7-amino-4-methylcoumarin = NH2Mec + p-Toluenesulfonyl-Gly-Pro-Lys
